kdsr (ZFIN:ZDB-GENE-040426-853)
Organism: Danio rerio
Type: Gene Ontology causal activity model

Annotated activities:
- kdsr acts causally upstream of or within platelet formation [mutant phenotype: PMID 30467204]